Organism: Frankineae/Propionibacterineae/Pseudonocardiaceae
Source: RegPrecise 3
Regulator type: Transcription factor
Genomes: Frankia sp. EAN1pec (8 genes); Frankia sp. CcI3 (8 genes); Nocardioides sp. JS614 (8 genes); Propionibacterium acnes KPA171202 (6 genes); Acidothermus cellulolyticus 11B (8 genes); Saccharopolyspora erythraea NRRL 2338 (9 genes); Actinosynnema mirum DSM 43827 (7 genes); Saccharomonospora viridis DSM 43017 (9 genes); Nakamurella multipartita DSM 44233 (8 genes)
Most common sites: GTGTATAAAGTTGCAG, TTGCATGATCATGAGT, CTGTATAGTCATGCAC, CTGCATATATATGCGC, GTGTATAAATATGCAC, TTGTATAGTTATGCAG

Regulated gene orthologs, most conserved first:
- argC (N-acetyl-gamma-glutamyl-phosphate reductase (EC 1.2.1.38)): 9 of 9 genomes (Franean1_1737, Francci3_3175, Noca_2468, PPA1350, Acel_1263, SACE_5263, Amir_5456, Svir_25630, Namu_4131)
- argJ (Glutamate N-acetyltransferase (EC 2.3.1.35) / N-acetylglutamate synthase (EC 2.3.1.1)): 9 of 9 genomes (Franean1_1738, Francci3_3174, Noca_2469, PPA1349, Acel_1262, SACE_5261, Amir_5455, Svir_33310, Namu_4130)
- argB (Acetylglutamate kinase (EC 2.7.2.8)): 9 of 9 genomes (Franean1_1739, Francci3_3173, Noca_2470, PPA1348, Acel_1261, SACE_5260, Amir_5454, Svir_25610, Namu_4129)
- argD (Acetylornithine aminotransferase (EC 2.6.1.11)): 9 of 9 genomes (Franean1_1740, Francci3_3172, Noca_2471, PPA1347, Acel_1260, SACE_5259, Amir_5453, Svir_25600, Namu_4128)
- argG (Argininosuccinate synthase (EC 6.3.4.5)): 9 of 9 genomes (Franean1_1743, Francci3_3169, Noca_2474, PPA2201, Acel_1257, SACE_2917, Amir_2046, Svir_25570, Namu_4125)
- argF (Ornithine carbamoyltransferase (EC 2.1.3.3)): 8 of 9 genomes (Franean1_1741, Francci3_3171, Noca_2472, Acel_1259, SACE_5258, Amir_5452, Svir_25590, Namu_4127)
- argR (Arginine metabolism transcriptional regulator ArgR, ArgR family): 8 of 9 genomes (Franean1_1742, Francci3_3170, Noca_2473, Acel_1258, SACE_5257, Amir_5451, Svir_25580, Namu_4126)
- argH (Argininosuccinate lyase (EC 4.3.2.1)): 8 of 9 genomes (Franean1_1744, Francci3_3168, Noca_2475, PPA1346, Acel_1256, SACE_5256, Svir_25560, Namu_4124)
- COG3603 (Hypothetical protein): 1 of 9 genomes (SACE_5262)

Regulog: ArgR - Frankineae/Propionibacterineae/Pseudonocardiaceae
Biological process: Arginine biosynthesis
Effector: Arginine
Regulator family: ArgR
